SEED subsystem: Isoprenoinds for Quinones

Respiratory quinones (and several other key molecules) include isoprenoid side chains. There are generally one or more isoprenoid polymerases that begin with farnesyldiphosphate and extend it with isopentenyl-diphosphate or dimethylallyl-diphosphate until the correct length is reached. In many cases we know the final length from the lipid profiles of the organism.